MORF4L2: innate immunity interactions
Curated in InnateDB. Organism: Homo sapiens.

- AES interacts with MORF4L2 (physical association). two hybrid, PMID 25416956
- Complex of 6 interactors (physical association). anti tag coimmunoprecipitation, epithelial cell, embryonic kidney cell line, PMID 21903422